EC 3.7.1.26: 2,4-didehydro-3-deoxy-L-rhamnonate hydrolase

Other names: L-2,4-diketo-3-deoxyrhamnonate hydrolase
Class: Hydrolases (EC 3.-.-.-) > Acting on carbon-carbon bonds (EC 3.7.-.-) > In ketonic substances (EC 3.7.1.-)
Reaction catalysed:
- 2,4-didehydro-3-deoxy-L-rhamnonate + H2O = (S)-lactate + pyruvate + H(+)
Rhea reactions: 2,4-didehydro-3-deoxy-L-rhamnonate + H2O = (S)-lactate + pyruvate + H(+) (RHEA:62376)
Comments:
- The enzyme, characterized from the bacterium Sphingomonas sp. SKA58, participates in an L-rhamnose degradation pathway.
Cofactors recorded on its proteins: Mg(2+) (1)
Pathways recorded on its proteins:
- Carbohydrate degradation; L-rhamnose degradation (1)

Swiss-Prot proteins (1 in 1 organisms):
- Sphingomonas sp. (strain SKA58): LRA6 (Q1NEI7)
